Phosphodiesterase inhibition
Key event 2288, AOP-Wiki

Level of organisation: Molecular
Downstream events: Increased, cyclic adenosine monophosphate

Part of:
- Phosphodiesterase inhibition leading to heart failure (AOP 558, as molecular initiating event)